MNXR130802: glucose oxidase

Reaction: 2-Deoxy-D-glucose (MNXM1364319) + O2 (MNXM735438) = 2-deoxy-D-glucono-1,5-lactone (MNXM35014) + H2O2 (MNXM732620)
Mass and charge balanced.
Compounds:
- 2-Deoxy-D-glucose (MNXM1364319; sabiorkM:1609), C6H12O5, charge 0, SMILES OC[C@H]1O[C@@H](O)C[C@@H](O)[C@@H]1O
- O2 (MNXM735438; chebi:15379), O2, charge 0, SMILES O=O
- 2-deoxy-D-glucono-1,5-lactone (MNXM35014; chebi:57245), C6H10O5, charge 0, SMILES O=C1C[C@@H](O)[C@H](O)[C@@H](CO)O1
- H2O2 (MNXM732620; chebi:16240), H2O2, charge 0, SMILES [H]OO[H]
EC numbers: 1.1.3.-; 1.1.3.4 (glucose oxidase)

The same reaction in each source database:
- MetaCyc RXN-18514: 2-deoxy-D-glucose + dioxygen => 2-deoxy-D-glucono-1,5-lactone + hydrogen peroxide
- SABIO-RK 11799: O2 + 2-Deoxy-D-glucose = H2O2 + 2-Deoxy-D-glucono-1,5-lactone
- ModelSEED rxn41535: O2 + 2-Deoxy-D-glucose = H2O2 + 2-deoxy-D-glucono-1,5-lactone
